Transcription factor: NFKBIE (NFKB inhibitor epsilon)
Species: Homo sapiens
Database: CollecTRI
Content: signed transcription factor to target gene interactions collected from curated and text-mined resources

Repressed targets (1):
- CXCL8 (C-X-C motif chemokine ligand 8): ExTRI, GEREDB; PMID 9405619

Targets with no sign in the literature, counted as activated by default (2):
- ICAM1 (intercellular adhesion molecule 1): ExTRI; PMID 10706725
- SELE (selectin E): ExTRI; PMID 10706725
